Paracrine FGF signaling pathways
Fibroblast growth factors signaling in bone metastasis. Estefania Labanca, et al. Endocr Relat Cancer. 2020 Jul;27(7):R255-R265. PMC7274538, F1

Paracrine FGF signaling pathways. A ternary FGF-FGFR-HS complex results from the binding of canonical FGF to FGFR with HS. This complex then activates the FGFR intracellular tyrosine kinase domain by phosphorylation of specific tyrosine residues. The FRS2α, a major FGFR kinase substrate, is phosphorylated by the activated FGFR kinase. Phosphorylated FRS2α then recruits the RAS/MAPK pathway. MAPK activates members of the ETS transcription factor family and negative regulators of the FGF signaling pathways. Phosphorylated FRS2α also recruits the enzyme PI3K, which then phosphorylates AKT. AKT has multiple activities including the activation of forkhead box protein O1 (FOXO1) transcription factor. Activated FGFR kinase recruits and activates the enzyme PLCγ as well, which produces inositol triphosphate (IP3) and phosphatidylinositol bisphosphate (PIP2). Also, FGFR kinase activates STAT1, 3, and 5, which mostly regulate gene expression in the nucleus. Copyright held by, and used with permission of, The University of Texas MD Anderson Cancer Center.
